Curated chemical-gene interactions, Comparative Toxicogenomics Database
Organism: Danio rerio

Effects on cell and tissue processes:
- the compound inhibits the reaction [Pentylenetetrazole affects locomotory behavior] (PMID 31811871)
- the compound inhibits the reaction [Picrotoxin affects locomotory behavior] (PMID 31811871)
- the compound inhibits the reaction [tetramethylenedisulfotetramine affects locomotory behavior] (PMID 31811871)

Compound: Midazolam (MeSH D008874)
